IMP biosynthesis via de novo pathway in Synechococcus sp. (strain CC9605)

Class: Purine metabolism

Sub-pathway: 5-amino-1-(5-phospho-D-ribosyl)imidazole-4-carboxamide from 5-amino-1-(5-phospho-D-ribosyl)imidazole-4-carboxylate
Step 1 of 2: Phosphoribosylaminoimidazole-succinocarboxamide synthase, gene purC (Syncc9605_2120), UniProt Q3AHS3, EC 6.3.2.6
  5-amino-1-(5-phospho-D-ribosyl)imidazole-4-carboxylate + L-aspartate + ATP = (2S)-2-[5-amino-1-(5-phospho-beta-D-ribosyl)imidazole-4-carboxamido]succinate + ADP + phosphate + 2 H(+) [RHEA:22628]
  Evidence for the pathway: by sequence model

Sub-pathway: 5-formamido-1-(5-phospho-D-ribosyl)imidazole-4-carboxamide from 5-amino-1-(5-phospho-D-ribosyl)imidazole-4-carboxamide (10-formyl THF route)
Step 1 of 1: Bifunctional purine biosynthesis protein PurH, gene purH (Syncc9605_0243), UniProt Q3AN13, EC 2.1.2.3, 3.5.4.10
  (6R)-10-formyltetrahydrofolate + 5-amino-1-(5-phospho-beta-D-ribosyl)imidazole-4-carboxamide = 5-formamido-1-(5-phospho-D-ribosyl)imidazole-4-carboxamide + (6S)-5,6,7,8-tetrahydrofolate [RHEA:22192]
  IMP + H2O = 5-formamido-1-(5-phospho-D-ribosyl)imidazole-4-carboxamide [RHEA:18445]
  Evidence for the pathway: by sequence model

Sub-pathway: IMP from 5-formamido-1-(5-phospho-D-ribosyl)imidazole-4-carboxamide
Step 1 of 1: Bifunctional purine biosynthesis protein PurH, gene purH (Syncc9605_0243), UniProt Q3AN13, EC 2.1.2.3, 3.5.4.10
  (6R)-10-formyltetrahydrofolate + 5-amino-1-(5-phospho-beta-D-ribosyl)imidazole-4-carboxamide = 5-formamido-1-(5-phospho-D-ribosyl)imidazole-4-carboxamide + (6S)-5,6,7,8-tetrahydrofolate [RHEA:22192]
  IMP + H2O = 5-formamido-1-(5-phospho-D-ribosyl)imidazole-4-carboxamide [RHEA:18445]
  Evidence for the pathway: by sequence model

Sub-pathway: N(2)-formyl-N(1)-(5-phospho-D-ribosyl)glycinamide from N(1)-(5-phospho-D-ribosyl)glycinamide (formate route)
Step 1 of 1: Formate-dependent phosphoribosylglycinamide formyltransferase, gene purT (Syncc9605_2688), UniProt Q3AG69, EC 6.3.1.21
  N(1)-(5-phospho-beta-D-ribosyl)glycinamide + formate + ATP => N(2)-formyl-N(1)-(5-phospho-beta-D-ribosyl)glycinamide + ADP + phosphate + H(+) [RHEA:24829]
  Evidence for the pathway: by sequence model

Sub-pathway: 5-amino-1-(5-phospho-D-ribosyl)imidazole from N(2)-formyl-N(1)-(5-phospho-D-ribosyl)glycinamide
Step 1 of 2: Phosphoribosylformylglycinamidine synthase subunit PurL, gene purL (Syncc9605_0003), UniProt Q3ANP7, EC 6.3.5.3
  N(2)-formyl-N(1)-(5-phospho-beta-D-ribosyl)glycinamide + L-glutamine + ATP + H2O = 2-formamido-N(1)-(5-O-phospho-beta-D-ribosyl)acetamidine + L-glutamate + ADP + phosphate + H(+) [RHEA:17129]
  Location: Cytoplasm
  Evidence for the pathway: by sequence model
Step 1 of 2: Phosphoribosylformylglycinamidine synthase subunit PurQ, gene purQ (Syncc9605_1853), UniProt Q3AII4, EC 6.3.5.3, 3.5.1.2
  N(2)-formyl-N(1)-(5-phospho-beta-D-ribosyl)glycinamide + L-glutamine + ATP + H2O = 2-formamido-N(1)-(5-O-phospho-beta-D-ribosyl)acetamidine + L-glutamate + ADP + phosphate + H(+) [RHEA:17129]
  L-glutamine + H2O = L-glutamate + NH4(+) [RHEA:15889]
  Location: Cytoplasm
  Evidence for the pathway: by sequence model
Step 2 of 2: Phosphoribosylformylglycinamidine cyclo-ligase, gene purM (Syncc9605_0414), UniProt Q3AMJ2, EC 6.3.3.1
  2-formamido-N(1)-(5-O-phospho-beta-D-ribosyl)acetamidine + ATP = 5-amino-1-(5-phospho-beta-D-ribosyl)imidazole + ADP + phosphate + H(+) [RHEA:23032]
  Location: Cytoplasm
  Evidence for the pathway: by sequence model
